EC 1.3.3.13: albonoursin synthase (BRENDA)
Synonyms: AlbA, cyclic dipeptide oxidase, cyclo(dipeptide):oxygen oxidoreductase

Protein:
- isolated from the guts of healthy honeybees in a year-round survey; Nocardiopsis alba, Nocardiopsis alba ATCC BAA-2165 [Li 2014]
- albA (Q8GED9); Streptomyces noursei, Streptomyces noursei ATCC 11455 [Lautru 2002, Gondry 2001]

Natural substrates and products:
- cyclo(L-4-O-methyltyrosine-L-leucine) + 2 O2 -> ? + 2 H2O2; Nocardiopsis alba, Nocardiopsis alba ATCC BAA-2165 [Li 2014]
- cyclo(L-Leu-L-Phe) + O2 -> albonoursin + H2O2 (the catalytic reaction of the natural substrate cyclo(L-leucyl-L-phenylalanyl) occurs in a two-step sequential reaction leading first to cyclo(alpha,beta-dehydro-Phe-L-Leu) and finally to albonoursin); Streptomyces noursei, Streptomyces noursei ATCC 11455 [Gondry 2001]
- cyclo(L-Leu-L-Phe) + O2 -> cyclo[(Z)-alpha,beta-didehydrophenylalanyl-L-leucyl] + H2O2; Streptomyces noursei, Streptomyces noursei ATCC 11455 [Gondry 2001]
- cyclo(L-leucyl-L-phenylalanyl) + 2 O2 -> albonoursin + 2 H2O2; Nocardiopsis alba, Nocardiopsis alba ATCC BAA-2165 [Li 2014]
- cyclo(L-leucyl-L-phenylalanyl) + O2 => albonoursin + H2O2; Streptomyces noursei [Lautru 2002]

Substrates and products:
- albonoursin is then methoxylated to cyclo(L-methoxytyrosine-L-leucine) by O-methyltranferases, encoded by genes B005_4460 and B005_4464, termed albM1 and albM2; Nocardiopsis alba, Nocardiopsis alba ATCC BAA-2165 [Li 2014]
- no activity towards N-acetyl-L-Phe-L-Leu and N-actely-L-Leu-L-Phe; Streptomyces noursei, Streptomyces noursei ATCC 11455 [Gondry 2001]
- cyclo(L-Glu-Gly) + O2 -> (4Z)-4-(3,6-dioxopiperazin-2-yl)butanoate + H2O2 (3% mono-dehydro-products and no bis-dehydro products); Streptomyces noursei, Streptomyces noursei ATCC 11455 [Gondry 2001]
- cyclo(L-Leu-Gly) + O2 -> (3Z)-3-(2-methylpropylidene)piperazine-2,5-dione + H2O2 (9% mono-dehydro-products and no bis-dehydro products); Streptomyces noursei, Streptomyces noursei ATCC 11455 [Gondry 2001]
- cyclo(L-Leu-L-Ala) + O2 -> ? (13% mono-dehydro-products and 4% bis-dehydro products); Streptomyces noursei [Gondry 2001]
- cyclo(L-Phe-Gly) + O2 -> (3Z)-3-benzylidenepiperazine-2,5-dione + H2O2 (36% mono-dehydro-products and no bis-dehydro products); Streptomyces noursei [Gondry 2001]
- cyclo(L-Phe-L-His) + O2 -> ? (21% mono-dehydro-products and less than 1% bis-dehydro products); Streptomyces noursei [Gondry 2001]
- cyclo(L-Ser-Gly) + O2 -> (3Z)-3-(2-hydroxyethylidene)piperazine-2,5-dione + H2O2 (11% mono-dehydro-products and no bis-dehydro products); Streptomyces noursei [Gondry 2001]
- cyclo(L-Trp-L-Trp) + O2 -> ? (74% mono-dehydro-products and 14% bis-dehydro products); Streptomyces noursei [Gondry 2001]
- cyclo[(Z)-alpha,beta-didehydrophenylalanyl-L-leucyl] + O2 -> albonoursin + H2O2; Streptomyces noursei [Gondry 2001]

Inhibitors (-):
- NaCl (about 50% residual activity in the presence of 1 M NaCl, about 30% residual activity in the presence of 2 M NaCl, about 10% residual activity in the presence of 4 M NaCl, about 3.5% residual activity in the presence of 6 M NaCl); Streptomyces noursei [Gondry 2001]

KM:
- 0.053 mM for cyclo(L-Leu-L-Phe) (in 100 mM Tris/HCl buffer, pH 8.0, at 30°C); Streptomyces noursei [Gondry 2001]
- 0.067 mM for cyclo(L-Phe-L-His) (in 100 mM Tris/HCl buffer, pH 8.0, at 30°C); Streptomyces noursei [Gondry 2001]

kcat:
- 0.453 s-1 for cyclo(L-Phe-L-His) (in 100 mM Tris/HCl buffer, pH 8.0, at 30°C); Streptomyces noursei [Gondry 2001]
- 0.69 s-1 for cyclo(L-Leu-L-Phe) (in 100 mM Tris/HCl buffer, pH 8.0, at 30°C); Streptomyces noursei [Gondry 2001]

Function:
- malfunction (the albABC gene operon deletion mutant of Nocariopsis alba cannot produce cyclic dipeptides, cyclo(DELTAPhe-DELTALeu) i.e. albonoursin, and cyclo(DELTAmTyr-DELTALeu)); Nocardiopsis alba [Li 2014]
- metabolism (the albonoursin biosynthetic gene cluster is involved in the regulated biosynthesis of antibacterial cyclic dipeptides in Nocardiopsis alba); Nocardiopsis alba [Li 2014]
- physiological function (the enzyme is required for biosynthesis of antibacterial cyclic dipeptides, cyclo(DELTAPhe-DELTALeu) i.e. albonoursin, and cyclo(DELTAmTyr-DELTALeu)); Nocardiopsis alba [Li 2014]

Variants:
- generation of an albABC gene deletion mutant YL001 of Nocardiopsis alba, genetic organization, overview. Strain YL001 show no significant difference from the wild-type in colonial morphology, and it has a slightly vibrant growth on the MS agar, production of the cyclic dipeptides is abolished in the DELTAalbABC mutant; Nocardiopsis alba [Li 2014]

Subunits:
- x * 21000, SDS-PAGE; Streptomyces noursei [Lautru 2002]
- x * 21066, calculated from amino acid sequence; Streptomyces noursei [Gondry 2001]
- x * 23000, SDS-PAGE; Streptomyces noursei [Gondry 2001]

Molecular weight:
- 21000 Da (x * 21000, SDS-PAGE); Streptomyces noursei [Lautru 2002]
- 21066 Da (x * 21066, calculated from amino acid sequence); Streptomyces noursei [Gondry 2001]
- 23000 Da (x * 23000, SDS-PAGE); Streptomyces noursei [Gondry 2001]

pH optimum:
- 8; Streptomyces noursei [Gondry 2001]

pH range:
- 5.5-10.5; Streptomyces noursei [Gondry 2001]

Temperature optimum:
- 60 °C (activity increases up to the maximum at 60°C followed by a substantial drop above this temperature); Streptomyces noursei [Gondry 2001]

pI:
- 3.8 (isoelectric focusing); Streptomyces noursei [Gondry 2001]

pH stability:
- 6-8.7 (the enzyme activity is quite stable at neutral and basic pH values, whereas it decreases at acidic pH values. Residual activity is 75% after 6.5 h at pH 6.0); Streptomyces noursei [Gondry 2001]

Storage:
- -80°C, purified enzyme in the absence of any additive, several months, no loss of activity; Streptomyces noursei [Gondry 2001]
- 22°C, purified enzyme in the absence of any additive, 24 h, no loss of activity; Streptomyces noursei [Gondry 2001]

Cloning:
- expressed in Escherichia coli BL21(DE3) cells; Streptomyces noursei [Lautru 2002]
- the enzyme is encoded in the albonoursin biosynthetic gene cluster, albABC, genes albAB encode units for a cyclic dipeptide oxidase complex, responsible for generating two dehydrogenated double bonds; Nocardiopsis alba [Li 2014]

Purification:
- ammonium sulfate precipitation, Q-Sepharose column chromatography, EMD propyl column chromatography, and Superose 6 gel filtration; Streptomyces noursei [Gondry 2001]

Names used:
- AlbA; Streptomyces noursei [Lautru 2002]
- cyclic dipeptide oxidase; Streptomyces noursei [Gondry 2001]

References:
[Lautru 2002] Lautru, S.; Gondry, M.; Genet, R.; Pernodet, J.L. The albonoursin gene cluster of S. noursei biosynthesis of diketopiperazine metabolites independent of nonribosomal peptide synthetases (2002), Chem. Biol., 9, 1355-1364.
[Gondry 2001] Gondry, M.; Lautru, S.; Fusai, G.; Meunier, G.; Menez, A.; Genet, R. Cyclic dipeptide oxidase from Streptomyces noursei. Isolation, purification and partial characterization of a novel, amino acyl alpha,beta-dehydrogenase (2001), Eur. J. Biochem., 268, 1712-1721.
[Li 2014] Li, Y.; Lai, Y.M.; Lu, Y.; Yang, Y.L.; Chen, S. Analysis of the biosynthesis of antibacterial cyclic dipeptides in Nocardiopsis alba (2014), Arch. Microbiol., 196, 765-774 .